Reaction: reduced [NADPH--hemoprotein reductase] (MNXM1090405) + (S)-cis-N-methylcanadine (MNXM732956) + O2 (MNXM735438) = oxidized [NADPH--hemoprotein reductase] (MNXM1090406) + allocryptopine (MNXM3902) + H2O (WATER)
Not balanced or not checked.
Compounds:
- reduced [NADPH--hemoprotein reductase] (MNXM1090405; rheaG:11964)
- (S)-cis-N-methylcanadine (MNXM732956; chebi:50540), C21H24NO4, charge 1, SMILES COC1=CC=C2C[C@H]3C4=CC5=C(C=C4CC[N@@+]3(C)CC2=C1OC)OCO5
- O2 (MNXM735438; chebi:15379), O2, charge 0, SMILES O=O
- oxidized [NADPH--hemoprotein reductase] (MNXM1090406; rheaG:11965)
- allocryptopine (MNXM3902; chebi:17390), C21H23NO5, charge 0, SMILES COC1=CC=C2CC(=O)C3=C(C=C4OCOC4=C3)CCN(C)CC2=C1OC
- H2O (WATER; mnx:WATER), H2O, charge 0, SMILES [H]O[H]

The same reaction in each source database:
- Rhea: (S)-cis-N-methylcanadine + reduced [NADPH--hemoprotein reductase] + O2 = allocryptopine + oxidized [NADPH--hemoprotein reductase] + H2O + 2 H(+)

Names: methyltetrahydroprotoberberine 14-monooxygenase
EC numbers: 1.14.14.97 (methyltetrahydroprotoberberine 14-monooxygenase)
Source identifiers: Rhea 23684
MetaNetX MNXR166294
